Organism: Homo sapiens

Regulation collected from pathway and interaction resources:
- CREB1 (Cyclic AMP-responsive element-binding protein 1) activates [this gene product] [SPIKE; PMID 20864035]
- RARA (Retinoic acid receptor alpha) acts on [this gene product] [SPIKE; PMID 16053444]
- CTNNB1 (Catenin beta-1) induces transcription of [this gene product] [TFactS; PMID 16885356]
- HIF1A (Hypoxia-inducible factor 1-alpha) regulates transcription of [this gene product] [HTRIdb; PMID 19828020]
- RARA (Retinoic acid receptor alpha) induces transcription of [this gene product] [ExTRI, PAZAR, RegNetwork, TRED, DoRothEA confidence A; PMID 12719467]
- Transcription factors without a cited paper, each regulates transcription of [this gene product]: HNF4A [HOCOMOCO, IntAct, JASPAR, PAZAR, DoRothEA confidence A]
- Transcription factors without a cited paper, each induces transcription of [this gene product]: SP3 [RegNetwork, TFactS, TRED, DoRothEA confidence D]

Intercellular roles and location: intracellular, receptor, transmembrane

Target: CYP26A1
Identifier: O43174
Protein name: Cytochrome P450 26A1